Abcc1 mouse PMID:30323255
GO-CAM causal activity model. Organism: Mus musculus.
Gene products: Abcc1, Cd1d1

Steps, upstream to downstream:
1. activity of Abcc1 [mutant phenotype: PMID 30323255]
   is causally upstream of or within antigen processing and presentation of lipid antigen via MHC class Ib [mutant phenotype: PMID 30323255]

2. activity of Abcc1 [mutant phenotype: PMID 30323255]
   is causally upstream of or within step 3 (protein localization to cell surface) [mutant phenotype: PMID 30323255]

3. protein localization to cell surface
   input: Cd1d1 [PMID 30323255]

4. activity of Abcc1 [mutant phenotype: PMID 30323255]
   is causally upstream of or within NK T cell activation [mutant phenotype: PMID 30323255]

5. activity of Abcc1 [mutant phenotype: PMID 30323255]
   is causally upstream of or within step 6 (inflammatory response to antigenic stimulus) [mutant phenotype: PMID 30323255]

6. inflammatory response to antigenic stimulus
   decreased iNKT cell responses to antigens from Streptococcus pneumoniae